Pathway figure: B-cell receptor (BCR) signaling pathway and potential targets
Paper: Using biologic predictive factors to direct therapy of diffuse large B-cell lymphoma. Kieron Dunleavy, et al. Ther Adv Hematol. 2013 Feb;4(1):43-57. PMC3629761, F3
Text mining of the figure suggests these Homo sapiens genes: BCR, CARD11, BTK, LYN, SYK

Caption: B-cell receptor (BCR) signaling pathway and potential targets. (A) Signaling through BCR leads to downstream activation of the nuclear factor kappa B (NF-κB) transcription factor, which is a driver pathway in activated B-cell like subtype (ABC) diffuse large B-cell lymphoma (DLBCL). Signaling also activates the Akt/mTOR and MAP kinase pathways. (B) Targeted therapies in ABC DLBCL to inhibit NF-κB are dependent on the presence or absence of activating mutations in CARD11. Tumors with activating mutations are likely to require inhibition of downstream targets (e.g. NF-κB activation) whereas those with wild type are likely to be sensitive to both downstream and upstream (e.g. inhibition of BTK or SYK) targets. (Image courtesy of Dr Louis Staudt, NCI.)
